L-methionine biosynthesis via salvage pathway in Delftia acidovorans (strain DSM 14801 / SPH-1)

Class: Amino-acid biosynthesis

Sub-pathway: L-methionine from S-methyl-5-thio-alpha-D-ribose 1-phosphate
Step 5 of 6: Acireductone dioxygenase, gene mtnD (Daci_3175), UniProt A9BVZ7, EC 1.13.11.54, 1.13.11.53
  1,2-dihydroxy-5-(methylsulfanyl)pent-1-en-3-one + O2 = 3-(methylsulfanyl)propanoate + CO + formate + 2 H(+) [RHEA:14161]
  1,2-dihydroxy-5-(methylsulfanyl)pent-1-en-3-one + O2 = 4-methylsulfanyl-2-oxobutanoate + formate + 2 H(+) [RHEA:24504]
  Cofactors: Fe(2+), Ni(2+)
  Evidence for the pathway: by sequence model
